1-acyl-sn-glycerol-3-phosphate acyltransferase alpha (1-Acyl-sn-glycerol-3-phosphate acyltransferase alpha, AGPAT1, UniProt Q99943)

Organism: Homo sapiens
EC: 2.3.1.51

Function
Converts lysophosphatidic acid (LPA) into phosphatidic acid by incorporating an acyl moiety at the sn-2 position of the glycerol backbone.

Reactions catalysed
LysoPA(16:0/0:0) => PA(16:0/16:0)
Palmityl-CoA + LysoPA(16:0/0:0) => PA(16:0/16:0) + Coenzyme A